RHEA:73339: beta-alanine + ATP + H(+) = beta-alanyl-5'-AMP + diphosphate

Left side:
- beta-alanine [β-alanine zwitterion]: CHEBI:57966; formula C3H7NO2, charge 0; SMILES [NH3+]CCC(=O)[O-]
- ATP [ATP(4−)]: CHEBI:30616; formula C10H12N5O13P3, charge -4; SMILES Nc1ncnc2c1ncn2[C@@H]1O[C@H](COP(=O)([O-])OP(=O)([O-])OP(=O)([O-])[O-])[C@@H](O)[C@H]1O
- H(+) [hydron]: CHEBI:15378; formula H, charge 1; SMILES [H+]
Right side:
- beta-alanyl-5'-AMP [β-alanyl-5'-AMP zwitterion]: CHEBI:192795; formula C13H19N6O8P, charge 0; SMILES Nc1ncnc2c1ncn2[C@@H]1O[C@H](COP(=O)([O-])OC(=O)CC[NH3+])[C@@H](O)[C@H]1O
- diphosphate [diphosphate(3−)]: CHEBI:33019; formula HO7P2, charge -3; SMILES O=P([O-])([O-])OP(=O)([O-])O
Reaction SMILES (left to right): [NH3+]CCC(=O)[O-].NC1=NC=NC2=C1N=CN2[C@@H]1O[C@H](COP(=O)([O-])OP(=O)([O-])OP(=O)([O-])[O-])[C@@H](O)[C@H]1O.[H+]>>NC1=NC=NC2=C1N=CN2[C@@H]1O[C@H](COP(=O)([O-])OC(=O)CC[NH3+])[C@@H](O)[C@H]1O.O=P([O-])([O-])OP(=O)([O-])O
Status: approved, chemically balanced.
Comment: RHEA:73339 part of RHEA:73335 RHEA:73339 part of RHEA:73351 RHEA:73339 part of RHEA:73359

Enzymes curated in Swiss-Prot (2 proteins, 2 organisms):
- Drosophila melanogaster (Fruit fly): e, Beta-alanyl-bioamine nonribosomal peptide synthetase ebony (Q9VDC6; experimental; PMID:12900414, PMID:25229196)
- Schistosoma mansoni (Blood fluke): NRPS, Beta-alanyl-bioamine nonribosomal peptide synthetase (A0A3Q0KR05; physiological direction left-to-right; experimental; PMID:35385687)

Literature: PMID:25229196, PMID:35385687
